References for The Putative Channel-forming 3 TMSs MamF (MamF) Family (TC 9.B.89)
============================================================

Scheffel, A., A. Gärdes, K. Grünberg, G. Wanner, and D. Schüler. (2008). The major magnetosome proteins MamGFDC are not essential for magnetite biomineralization in Magnetospirillum gryphiswaldense but regulate the size of magnetosome crystals. J. Bacteriol. 190(1):377-386.